ATF3 (activating transcription factor 3) (part 2 of 2)
Homo sapiens, CollecTRI2

Regulator class: DNA-binding transcription factor
Content: signed links from curated resources and from text mining of abstracts (ExTRI2); counts in brackets are statements of an increase or a decrease

Repressed targets, continued:
- CCL8 (C-C motif chemokine ligand 8): ExTRI2; PMID 27856557
- CCNA2 (cyclin A2): ExTRI2, GEREDB, NTNU Curated (0 up, 4 down); PMID 16984628, 36208811
- CCND1 (cyclin D1): ExTRI2, NTNU Curated (7 up, 9 down); PMID 16469745, 16984628, 11375399, 24133584, 33227547, 27480204, 21965529, 33152351 and 3 more
- CCNE2 (cyclin E2): ExTRI2 (1 up, 1 down); PMID 21414204
- CD82 (CD82 molecule): ExTRI2, TRRUST, NTNU Curated (1 up, 2 down); PMID 21454613
- CDK1 (cyclin dependent kinase 1): ExTRI2 (1 up, 1 down); PMID 21414204
- CEBPA (CCAAT enhancer binding protein alpha): ExTRI2, NTNU Curated (0 up, 11 down); PMID 22475484, 25445599, 36002422, 35326476
- CEMIP (cell migration inducing hyaluronidase 1): ExTRI2 (0 up, 2 down); PMID 34728784
- CH25H (cholesterol 25-hydroxylase): ExTRI2, NTNU Curated (1 up, 3 down); PMID 22473958, 31709711, 36070682, 31375561, 36577854
- CLDN1 (claudin 1): ExTRI2; PMID 21900211
- COL1A1 (collagen type I alpha 1 chain): ExTRI2; PMID 33988041
- COL1A2 (collagen type I alpha 2 chain): ExTRI2; PMID 33988041
- CREB5 (cAMP responsive element binding protein 5): ExTRI2; PMID 37742107
- CSF1 (colony stimulating factor 1): ExTRI2, CytReg (1 up, 1 down); PMID 24994901, 37638687
- CTNNB1 (catenin beta 1): ExTRI2 (0 up, 2 down); PMID 26851004, 34728784
- CXCL1 (C-X-C motif chemokine ligand 1): NTNU Curated; PMID 24470589
- CXCL12 (C-X-C motif chemokine ligand 12): ExTRI2 (1 up, 1 down); PMID 30670778, 21900211
- CXCL13 (C-X-C motif chemokine ligand 13): ExTRI2; PMID 27856557
- CXCL8 (C-X-C motif chemokine ligand 8): ExTRI2 (1 up, 3 down); PMID 36565919, 23868936, 28185985, 28633807, 27780541, 17449233
- CYP8B1 (cytochrome P450 family 8 subfamily B member 1): ExTRI2; PMID 33462514
- DNM1L (dynamin 1L): ExTRI2; PMID 28324645
- DUSP10 (dual specificity phosphatase 10): ExTRI2; PMID 37742107
- EDN1 (endothelin 1): ExTRI2 (1 up, 6 down); PMID 22032308, 21645504, 27573019
- EGLN2 (egl-9 family hypoxia inducible factor 2): ExTRI2 (1 up, 1 down); PMID 30185770
- EGR1 (early growth response 1): ExTRI2, NTNU Curated (3 up, 8 down); PMID 22390138, 30286430, 25122760, 28440917, 28803237, 24098051, 24811474
- ELN (elastin): ExTRI2; PMID 34666282
- ENG (endoglin): ExTRI2 (1 up, 1 down); PMID 28947613, 23989136
- FABP4 (fatty acid binding protein 4): ExTRI2 (0 up, 3 down); PMID 25446101
- FGF2 (fibroblast growth factor 2): ExTRI2; PMID 8631781
- FGF21 (fibroblast growth factor 21): ExTRI2 (0 up, 2 down); PMID 31915301
- FN1 (fibronectin 1): ExTRI2, TFactS, GEREDB, NTNU Curated (2 up, 1 down); PMID 17952119, 37742107
- FOXP3 (forkhead box P3): ExTRI2 (0 up, 2 down); PMID 30185770
- FSHB (follicle stimulating hormone subunit beta): ExTRI2 (4 up, 1 down); PMID 36951304
- FYN (FYN proto-oncogene, Src family tyrosine kinase): ExTRI2; PMID 28440917
- GCK (glucokinase): ExTRI2 (1 up, 8 down); PMID 21986529, 25074928, 30445425, 20855893
- GCLC (glutamate-cysteine ligase catalytic subunit): ExTRI2, TFactS, DoRothEA_A (0 up, 3 down); PMID 15629866
- GIT1 (GIT ArfGAP 1): ExTRI2 (0 up, 2 down); PMID 17042743
- GPM6A (glycoprotein M6A): ExTRI2; PMID 37300304
- GPT (glutamic--pyruvic transaminase): ExTRI2; PMID 30185770
- GPX4 (glutathione peroxidase 4): ExTRI2 (0 up, 6 down); PMID 33364059, 36947996, 36340581, 37874483
- HLA-A (major histocompatibility complex, class I, A): ExTRI2; PMID 24947555
- HMGB1 (high mobility group box 1): ExTRI2 (1 up, 3 down); PMID 24062788, 30185770
- HNF4A (hepatocyte nuclear factor 4 alpha): ExTRI2; PMID 20875833, 34475098
- ICAM1 (intercellular adhesion molecule 1): ExTRI2 (0 up, 2 down); PMID 25151953, 29895822
- ID1 (inhibitor of DNA binding 1): ExTRI2, TRRUST, DoRothEA_A (0 up, 14 down); PMID 20565867, 21467165, 19447105, 27602100, 21554132, 12718878, 18922905, 17102133 and 1 more
- ID2 (inhibitor of DNA binding 2): ExTRI2; PMID 22391036
- IFI27 (interferon alpha inducible protein 27): ExTRI2 (0 up, 3 down); PMID 33539340
- IFI6 (interferon alpha inducible protein 6): ExTRI2 (0 up, 3 down); PMID 33539340
- IFNB1 (interferon beta 1): ExTRI2, CytReg (1 up, 4 down); PMID 26416280, 32848034
- IL12B (interleukin 12B): ExTRI2, CytReg, GEREDB (1 up, 11 down); PMID 16688168, 24317040, 17785797, 26416280, 20360311, 33820818, 35370996, 17212835
- IL18 (interleukin 18): ExTRI2; PMID 28440917
- IL1A (interleukin 1 alpha): ExTRI2; PMID 27780541
- IL1B (interleukin 1 beta): ExTRI2, CytReg, GEREDB (5 up, 4 down); PMID 24951825, 19097984, 27780541, 30214444, 33174016, 28440917, 29102675
- IL6 (interleukin 6): ExTRI2, CytReg, NTNU Curated (6 up, 36 down); PMID 18942706, 16688168, 20351107, 24317040, 24951825, 17785797, 28185985, 27159257 and 24 more
- INS (insulin): ExTRI2; PMID 20855893
- IRF9 (interferon regulatory factor 9): ExTRI2; PMID 28821775
- IRS1 (insulin receptor substrate 1): ExTRI2, GEREDB (0 up, 3 down); PMID 16736133
- IRS2 (insulin receptor substrate 2): NTNU Curated; PMID 18057093
- ISG15 (ISG15 ubiquitin like modifier): ExTRI2; PMID 28821775, 29886035
- KL (klotho): ExTRI2 (6 up, 1 down); PMID 24911970, 31907991
- LDLR (low density lipoprotein receptor): ExTRI2, HTRI, TRRUST, DoRothEA_A (0 up, 9 down); PMID 21294679, 36144244, 34779419
- LGALS4 (galectin 4): ExTRI2 (0 up, 2 down); PMID 11792711, 25446101
- MAP2K3 (mitogen-activated protein kinase kinase 3): ExTRI2 (0 up, 2 down); PMID 28249877
- MAPK14 (mitogen-activated protein kinase 14): ExTRI2; PMID 30818334
- MIR135B (microRNA 135b): ExTRI2; PMID 33846304
- MIR199A2 (microRNA 199a-2): ExTRI2 (0 up, 3 down); PMID 27573019
- MIR33A (microRNA 33a): ExTRI2; PMID 31709711
- MIR590 (microRNA 590): ExTRI2; PMID 25150595
- MMP2 (matrix metallopeptidase 2): ExTRI2, TRRUST, GEREDB, NTNU Curated (5 up, 17 down); PMID 11792711, 15102941, 18377912, 20560878, 15280448, 35137850, 33315500, 36209829 and 1 more
- MMP9 (matrix metallopeptidase 9): ExTRI2, GEREDB (3 up, 4 down); PMID 20560878, 22704967, 27780541, 25531328, 33315500, 34666282
- MYCN (MYCN proto-oncogene, bHLH transcription factor): ExTRI2; PMID 31988297
- NFE2L2 (NFE2 like bZIP transcription factor 2): ExTRI2 (1 up, 2 down); PMID 25401197, 35331713, 35728768, 25359217
- NFKB2 (nuclear factor kappa B subunit 2): ExTRI2, NTNU Curated (0 up, 2 down); PMID 24554706
- NFKBIZ (NFKB inhibitor zeta): ExTRI2; PMID 21152039, 29670287
- NOS2 (nitric oxide synthase 2): ExTRI2 (0 up, 5 down); PMID 25752455, 33174016
- NPEPPS (aminopeptidase puromycin sensitive): ExTRI2 (1 up, 3 down); PMID 6555074, 26944919
- NPHS2 (NPHS2 stomatin family member, podocin): ExTRI2; PMID 29038896
- PCK1 (phosphoenolpyruvate carboxykinase 1): ExTRI2, NTNU Curated (0 up, 2 down); PMID 11916968
- PCK2 (phosphoenolpyruvate carboxykinase 2, mitochondrial): GEREDB; PMID 11916968
- PCNA (proliferating cell nuclear antigen): ExTRI2 (1 up, 1 down); PMID 25304854, 33152351
- PDX1 (pancreatic and duodenal homeobox 1): ExTRI2, NTNU Curated (0 up, 9 down); PMID 21821004, 21986529
- PINK1 (PTEN induced kinase 1): ExTRI2 (0 up, 5 down); PMID 29363258, 38065503
- PLN (phospholamban): ExTRI2, NTNU Curated (0 up, 3 down); PMID 15231818
- PPARG (peroxisome proliferator activated receptor gamma): ExTRI2 (1 up, 11 down); PMID 25445599, 25446101, 36002422, 28714032
- PRKAA2 (protein kinase AMP-activated catalytic subunit alpha 2): ExTRI2; PMID 23916985
- PTGS2 (prostaglandin-endoperoxide synthase 2): ExTRI2 (1 up, 6 down); PMID 25619459, 27780541, 22390138, 25151953
- PTK2 (protein tyrosine kinase 2): ExTRI2; PMID 33390173
- RAB11A (RAB11A, member RAS oncogene family): ExTRI2; PMID 28947613
- RB1 (RB transcriptional corepressor 1): ExTRI2; PMID 26851004
- RELA (RELA proto-oncogene, NF-kB subunit): ExTRI2; PMID 26412238, 24098051
- RETN (resistin): ExTRI2; PMID 37371606
- RIPK3 (receptor interacting serine/threonine kinase 3): ExTRI2 (3 up, 1 down); PMID 36690638
- SELE (selectin E): ExTRI2, TRRUST, TFactS, DoRothEA_A (1 up, 5 down); PMID 10964678, 23868936, 24420912
- SELP (selectin P): ExTRI2 (0 up, 2 down); PMID 24420912, 20360311
- SIRT1 (sirtuin 1): ExTRI2; PMID 30409902
- SLC2A4 (solute carrier family 2 member 4): ExTRI2; PMID 24898145
- SLC7A11 (solute carrier family 7 member 11): ExTRI2 (1 up, 11 down); PMID 36210815, 33364059, 37816731, 37619784, 37874483, 31273299, 37393639, 36340581 and 2 more
- SORT1 (sortilin 1): ExTRI2, NTNU Curated (0 up, 3 down); PMID 22466652, 33325631
- SREBF1 (sterol regulatory element binding transcription factor 1): ExTRI2; PMID 36002422
- SYVN1 (synoviolin 1): ExTRI2 (0 up, 3 down); PMID 36947996
- TFAP2A (transcription factor AP-2 alpha): ExTRI2; PMID 36002422
- THEM4 (thioesterase superfamily member 4): ExTRI2 (0 up, 7 down); PMID 36768628, 24771044
- TIMP2 (TIMP metallopeptidase inhibitor 2): ExTRI2 (2 up, 1 down); PMID 35841815, 34666282
- TLR4 (toll like receptor 4): ExTRI2, NTNU Curated (1 up, 8 down); PMID 16688168, 26133317, 30185770, 25359217, 33679395
- TNC (tenascin C): ExTRI2 (4 up, 1 down); PMID 28714032, 37742107
- TNF (tumor necrosis factor): ExTRI2, CytReg (10 up, 14 down); PMID 24317040, 24951825, 16688168, 27260954, 19478204, 26850942, 33820818, 35521658 and 12 more
- TNFSF15 (TNF superfamily member 15): ExTRI2 (0 up, 3 down); PMID 28177121
- TRPV1 (transient receptor potential cation channel subfamily V member 1): ExTRI2; PMID 29580868, 26302160
- USP22 (ubiquitin specific peptidase 22): ExTRI2; PMID 36123698
- WIF1 (Wnt inhibitory factor 1): ExTRI2; PMID 25185156
- ZNF24 (zinc finger protein 24): ExTRI2; PMID 34480024

Targets with no sign in the literature, given a positive sign by the database's default rules (65):
- ACE2 (angiotensin converting enzyme 2): ExTRI2; PMID 33536929
- ACSL4 (acyl-CoA synthetase long chain family member 4): ExTRI2; PMID 37591333
- ADCYAP1 (adenylate cyclase activating polypeptide 1): ExTRI2; PMID 27581653
- AK4 (adenylate kinase 4): TRRUST; PMID 23002211
- BCL2L11 (BCL2 like 11): ExTRI2; PMID 34999051
- CAMK4 (calcium/calmodulin dependent protein kinase IV): ExTRI2; PMID 27264359
- CCR1 (C-C motif chemokine receptor 1): ExTRI2; PMID 35592698
- CD69 (CD69 molecule): TFactS
- CDK2 (cyclin dependent kinase 2): ExTRI2; PMID 16428460
- CDK4 (cyclin dependent kinase 4): ExTRI2; PMID 16428460
- CDK5RAP2 (CDK5 regulatory subunit associated protein 2): ExTRI2; PMID 31980658
- CDKN2B (cyclin dependent kinase inhibitor 2B): ExTRI2; PMID 19219066
- CEACAM1 (CEA cell adhesion molecule 1): ExTRI2; PMID 28402947
- CEP120 (centrosomal protein 120): ExTRI2; PMID 37915003
- CGA (glycoprotein hormones, alpha polypeptide): TFactS
- CHGB (chromogranin B): ExTRI2; PMID 18719024
- CSF3 (colony stimulating factor 3): ExTRI2; PMID 19097984
- DHFR (dihydrofolate reductase): ExTRI2; PMID 23733932
- DUSP14 (dual specificity phosphatase 14): ExTRI2; PMID 28402947
- EPAS1 (endothelial PAS domain protein 1): ExTRI2, GEREDB; PMID 18511933
- FBXO6 (F-box protein 6): ExTRI2; PMID 29886035
- FOLH1 (folate hydrolase 1): ExTRI2; PMID 36621073
- FOXO3 (forkhead box O3): ExTRI2; PMID 35283423
- FZD9 (frizzled class receptor 9): ExTRI2; PMID 29038896
- GADD45B (growth arrest and DNA damage inducible beta): ExTRI2; PMID 27190312
- GDNF (glial cell derived neurotrophic factor): ExTRI2; PMID 25931127
- GRP (gastrin releasing peptide): ExTRI2; PMID 27581653
- HDC (histidine decarboxylase): ExTRI2; PMID 28402947
- HLF (HLF transcription factor, PAR bZIP family member): ExTRI2; PMID 28402947
- HSD17B2 (hydroxysteroid 17-beta dehydrogenase 2): ExTRI2; PMID 21900211
- HSF1 (heat shock transcription factor 1): ExTRI2; PMID 32184357
- HSPA1B (heat shock protein family A (Hsp70) member 1B): ExTRI2; PMID 19997117
- IL13 (interleukin 13): ExTRI2, GEREDB; PMID 19097984
- ITGA1 (integrin subunit alpha 1): ExTRI2; PMID 16428460
- ITGA7 (integrin subunit alpha 7): ExTRI2; PMID 21900211
- KIFBP (kinesin family binding protein): TRRUST; PMID 19219066
- LGALS3 (galectin 3): ExTRI2; PMID 34763342
- MAFF (MAF bZIP transcription factor F): ExTRI2; PMID 36144244
- MGMT (O-6-methylguanine-DNA methyltransferase): ExTRI2; PMID 36272139, 37279651
- MYB (MYB proto-oncogene, transcription factor): ExTRI2; PMID 34616668
- NGF (nerve growth factor): ExTRI2; PMID 27581653
- NIPBL (NIPBL cohesin loading factor): ExTRI2; PMID 31980658
- NRG1 (neuregulin 1): ExTRI2; PMID 31980658
- PODXL (podocalyxin like): ExTRI2; PMID 21900211
- PRKACA (protein kinase cAMP-activated catalytic subunit alpha): ExTRI2; PMID 35857208
- PRKCE (protein kinase C epsilon): ExTRI2; PMID 30679921
- S100A9 (S100 calcium binding protein A9): ExTRI2; PMID 27573240
- SERPINE2 (serpin family E member 2): ExTRI2, NTNU Curated; PMID 21900211
- SGK1 (serum/glucocorticoid regulated kinase 1): ExTRI2; PMID 32036218
- SLC31A1 (solute carrier family 31 member 1): ExTRI2; PMID 36675183
- SMAD3 (SMAD family member 3): ExTRI2; PMID 25589515
- SPDL1 (spindle apparatus coiled-coil protein 1): ExTRI2; PMID 37915003
- SST (somatostatin): TFactS
- STAT3 (signal transducer and activator of transcription 3): ExTRI2; PMID 25096061
- TOB1 (transducer of ERBB2, 1): ExTRI2; PMID 36002674
- TRAF1 (TNF receptor associated factor 1): ExTRI2; PMID 29886035, 24952347
- TREM1 (triggering receptor expressed on myeloid cells 1): ExTRI2, NTNU Curated; PMID 21421043
- TRIB3 (tribbles pseudokinase 3): ExTRI2; PMID 33301427
- TRPA1 (transient receptor potential cation channel subfamily A member 1): ExTRI2; PMID 26302160
- TTR (transthyretin): ExTRI2; PMID 11371557
- TYROBP (transmembrane immune signaling adaptor TYROBP): ExTRI2; PMID 21421043
- ULBP2 (UL16 binding protein 2): ExTRI2; PMID 28402947
- VIP (vasoactive intestinal peptide): ExTRI2; PMID 27581653
- WNT6 (Wnt family member 6): ExTRI2; PMID 29038896
- YWHAB (tyrosine 3-monooxygenase/tryptophan 5-monooxygenase activation protein beta): ExTRI2; PMID 29886035
